FLT3 mutants bind TKIs

Organism: Homo sapiens
Source: Reactome R-HSA-9702509

Aberrant signaling by activated forms of FLT3 can be inhibited by tyrosine kinase inhibitors (TKIs). FLT3 receptors are class III receptor tyrosine kinase receptors, also known as dual-switch. Dual-switch receptors are activated through a series of phosphorylation and conformational changes that move the receptor from the inactive form to the fully activated form. Type II TKIs bind to the inactive form of the receptor at a site adjacent to the ATP-binding cleft, while type I TKIs bind to the active form (reviewed in Klug et al, 2018; Daver et al, 2019).
FLT3 internal tandem duplications (ITDs) are found in ~25-30% of acute myeloid leukemias, and are present at lower frequencies in other cancers (reviewed in Kazi and Roostrand, 2019; Patnaik et al, 2018). These ITDs generally occur in a tyrosine-rich region of exon 14, encoding the juxtamembrane domain region of the protein; at a lower frequency, ITDs are found in the first tyrosine kinase domain (TKD1). In addition to ITDs, a number of point mutations in the juxtamembrane domain have also been identified. Juxtamembrane domain mutations affect an autoinhibitory loop, shifting the equilibrium of the receptor towards the activated state; despite this, however, juxtamembrane domain mutants remain predominantly in the inactive state and as such are susceptible to inhibition by type II TKIs (reviewed in Patnaik et al, 2018; Kazi and Roonstrand et al, 2019).
Activation loop mutations more strongly favor the active conformation of the receptor and are susceptible to inhibition by both type II and type I TKIs. The most prevalent FLT3 mutation, D835Y, promotes the active conformation strongly enough to be resistant to type II TKIs (Patnaik et al, 2017; Klug et al, 2018; Daver et al, 2019).
References, PMID: 30651634, 31066629, 29964125, 29164965

Parent pathway: FLT3 signaling in disease

Steps (the source gives no order):

Reaction 1: FLT mutants bind type II TKIs
Reaction: type II FLT3-binding TKIs [cytosol] + type II TKI sensitive FLT3 mutants [plasma membrane] → type II TKI-sensitive FLT3 mutants:type II TKIs [plasma membrane]
Type II tyrosine kinase inhibitors bind to a hydrophobic region adjacent to the ATP-binding site that is only present in the inactive conformation of the receptor. As a consequence, type II inhibitors tend to be more effective against FLT3 with ITD than against FLT3 with activating mutations in the tyrosine kinase domain (reviewed in Klug et al, 2018; Larrosa-Garcia and Baer, 2017; Patnaik, 2018; Daver et al, 2019).
The following FLT3 mutants are sensitive to these type II tyrosine kinase inhibitors:
ponatinib:
FLT3 D835G (Nguyen et al, 2017)
FLT3 D835N (Nguyen et al, 2017)
FLT3 Y591_V592insVDFREYEYDH (Nguyen et al, 2017)
quizartinib:
FLT3 E598_Y599insFDFREYE (Moore et al, 2012)
FLT3 L610_E611insLKWEFPRENL (Peschel et al, 2017)
FLT3 Y591_V592insVDFREYEYDH (Peschel et al, 2017)
FLT3 F621L (Williams et al, 2013)
FLT3 D835G (Nguyen et al, 2017)
FLT3 D835H (Galanis et al, 2014)
FLT3 D835N (Galanis et al, 2014; Nguyen et al, 2017)
sorafenib:
FLT3 N676D (Albers et al, 2013)
FLT3 E598_Y599insFDFREYE (Moore et al, 2012)
FLT3 D835G (Nguyen et al, 2017)
FLT3 D835N (Nguyen et al, 2017)
pexidartinib:
FLT3 F691L (Smith et al, 2015)
tandutinib:
FLT3 D835A (Clark et al, 2004)
FLT3 D835E (Clark et al, 2004)
FLT3 D835H (Clark et al, 2004)
FLT3 D835N (Clark et al, 2004)
FLT3 I836del (Clark et al, 2004)
FLT3 E598_Y599insFDFREYE (Kelly et al, 2002; Moore et al, 2012)
carbozantinib:
FLT3 L610_E611insLKWEFPRENL (Ko et al, 2019)
sunitinib:
FLT3 F663Q (Schittenhlem et al, 2006)
FLT3 F691L (Albers et al, 2013)
FLT3 Y842H (Albers et al, 2013)
FLT3 N676D (Albers et al, 2013)
FLT3 D835G (Nguyen et al, 2017)
FLT3 D835N (Nguyen et al, 2017)
FLT3 Y591_V592insVDFREYEYDH (Schittenhelm et al, 2006)
Where:
  type II FLT3-binding TKIs = any of AP24534, AC220, sorafenib, PLX3397, MLN518, XL184, Sutent
  AP24534 = ponatinib [Guide to Pharmacology:5890]
  AC220 = quizartinib [Guide to Pharmacology:5658]
  sorafenib = sorafenib [Guide to Pharmacology:5711]
  PLX3397 = pexidartinib [Guide to Pharmacology:8710]
  MLN518 = tandutinib [Guide to Pharmacology:5695]
  XL184 = cabozantinib [Guide to Pharmacology:5887]
  Sutent = sunitinib [Guide to Pharmacology:5713]
  type II TKI sensitive FLT3 mutants = any of cabozantinib-sensitive FLT3 mutants, pexidartinib-sensitive FLT3 mutants, sorafenib-sensitive FLT3 mutants, sunitinib-sensitive FLT3 mutants, tandutinib-sensitive FLT3 mutants, quizartinib-sensitive FLT3 mutants, ponatinib-sensitive FLT3 mutants
  cabozantinib-sensitive FLT3 mutants = any of FLT3 L601_L610dup
  FLT3 L601_L610dup: with Insertion of residues 601 to 610 at 611 from UniProt:P36888 FLT3
  pexidartinib-sensitive FLT3 mutants = any of FLT3 F691L
  sorafenib-sensitive FLT3 mutants = any of FLT3 V592_E598dup, FLT3 L601_L610dup, FLT3 E596_Y597insRTDFRE, FLT3 E611_F612insGDNEYFYVDFREYEYDLKWEFPRENLE, FLT3 F621L, FLT3 N676D, FLT3 D835G, FLT3 D835N
  FLT3 V592_E598dup: with Insertion of residues 592 to 598 at 599 from UniProt:P36888 FLT3
  FLT3 E596_Y597insRTDFRE: with Replacement of residues 596 to 597 by ERTDFREY
  FLT3 E611_F612insGDNEYFYVDFREYEYDLKWEFPRENLE: with Replacement of residues 610 to 611 by EGDNEYFYVDFREYEYDLKWEFPRENLEF
  sunitinib-sensitive FLT3 mutants = any of FLT3 E596_Y597insRTDFRE, FLT3 E611_F612insGDNEYFYVDFREYEYDLKWEFPRENLE, FLT3 F691L, FLT3 K663Q, FLT3 D835H, FLT3 Y842H, FLT3 N676D, FLT3 Y591_V592insVDFREYEYDH, FLT3 D835G, FLT3 D835N
  FLT3 Y591_V592insVDFREYEYDH: with Replacement of residues 591 to 592 by YVDFREYEYDHV
  tandutinib-sensitive FLT3 mutants = any of FLT3 Y599_D600insGLYVDFREYEY, FLT3 E598_Y599insGLVQVTGSSDNEYFYVDFREYE, FLT3 L610_E611insCSSDNEYFYVDFREYEYDLKWEFPRENL, FLT3 F612_G613insGYVDFREYEYDLKWEFRPRENLF, FLT3 D835A, FLT3 D835E, FLT3 D835H, FLT3 D835N, FLT3 I836del, FLT3 L601_L610dup, FLT3 V592_E598dup, FLT3 R595_L601dup, FLT3 E598_Y599insFDFREYE
  FLT3 Y599_D600insGLYVDFREYEY: with Replacement of residues 599 to 600 by YGLYVDFREYEYD
  FLT3 E598_Y599insGLVQVTGSSDNEYFYVDFREYE: with Replacement of residues 598 to 599 by EGLVQVTGSSDNEYFYVDFREYEY
  FLT3 L610_E611insCSSDNEYFYVDFREYEYDLKWEFPRENL: with Replacement of residues 610 to 611 by LCSSDNEYFYVDFREYEYDLKWEFPRENLE
  FLT3 F612_G613insGYVDFREYEYDLKWEFRPRENLF: with Replacement of residues 612 to 613 by FGYVDFREYEYDLKWEFRPRENLFG
  FLT3 I836del: with Deletion of residues 836 to 836
  FLT3 R595_L601dup: with Insertion of residues 595 to 601 at 602 from UniProt:P36888 FLT3
  FLT3 E598_Y599insFDFREYE: with Replacement of residues 598 to 599 by EFDFREYEY
  quizartinib-sensitive FLT3 mutants = any of FLT3 Y597_E598insDEDFYVDFREY, FLT3 V592_E598dup, FLT3 L601_L610dup, FLT3 D835N, FLT3 D835H, FLT3 F621L, FLT3 Y591_V592insVDFREYEYDH, FLT3 D835G
  FLT3 Y597_E598insDEDFYVDFREY: with Replacement of residues 597 to 598 by YDEDFYVDFREYE
  ponatinib-sensitive FLT3 mutants = any of FLT3 D835G, FLT3 D835N, FLT3 Y591_V592insVDFREYEYDH
  type II TKI-sensitive FLT3 mutants:type II TKIs = complex of type II FLT3-binding TKIs, type II TKI sensitive FLT3 mutants
References, PMID: 26108694, 28522571, 30651634, 22858906, 23392356, 28077790, 16990784, 12124172, 28576946, 22354205, 30862120, 15256420, 29964125, 24227820, 29164965

Reaction 2: FLT mutants bind type I TKIs
Reaction: type I FLT3-binding TKIs [cytosol] + type I TKI sensitive FLT3 mutants [plasma membrane] → type I TKI-sensitive FLT3 mutants:type I TKIs [plasma membrane]
Type I tyrosine kinase inhibitors bind to the ATP-binding site in the active conformation of the receptor. As a consequence, type I inhibitors are generally active both against FLT3 with ITD and FLT3 with activating mutations in the tyrosine kinase domain (reviewed in Klug et al, 2018; Larrosa-Garcia and Baer, 2017; Patnaik, 2018; Daver et al, 2019).
The following FLT3 mutants are sensitive to these type I tyrosine kinase inhibitors:
crenolanib:
FLT3 Y591_V592insVDFREYEYDH (Nguyen et al, 2017)
FLT3 D835A (Nguyen et al, 2017; Smith et al, 2015)
FLT3 D835E (Smith et al, 2015)
FLT3 D835F (Galanis et al, 2014; Nguyen et al, 2017; Smith et al, 2015)
FLT3 D835G (Nguyen et al, 2017; Smith et al, 2015)
FLT3 D835H (Smith et al, 2015)
FLT3 D835N (Galanis et al, 2014; Nguyen et al, 2017; Smith et al, 2015)
FLT3 D835V (Galanis et al, 2014; Smith et al, 2015)
FLT3 D835Y (Galanis et al, 2014; Nguyen et al, 2014; Smith et al, 2015)
midostaurin: FLT3 Y591_V592insVDFREYEYDH (Nguyen et al, 2017)
FLT3 Y572C (Frohling et al, 2007)
FLT3 V592G (Frohling et al, 2007)
FLT3 F621L (Williams et al, 2013)
FLT3 F691L (Albers et al, 2013)
FLT3 R834Q (Frohling et al, 2007)
FLT3 D835A (Nguyen et al, 2017)
FLT3 D835G (Nguyen et al, 2017)
FLT3 D835H (Baker et al, 2013)
FLT3 D835Y (Baker et al, 2013; Knapper et al, 2006; Nguyen et al, 2017)
FLT3 Y842C (Williams et al, 2013)
FLT3 Y842H (Albers et al, 2013)
FLT3 A848P (Albers et al, 2013; von Bubnof et al, 2010)
gilteritinib:
FLT3 N676K (Tarver et al, 2020)
FLT3 D835F (Tarver et al, 2020)
FLT3 D835V (Tarver et al, 2020)
FLT3 D835Y (Mori et al, 2017; Tarver et al, 2020)
FLT3 I836del (Tarver et al, 2020)
FLT3 D839G (Tarver et al, 2020)
FLT3 Y842C (Tarver et al, 2020)
FLT3 N841I (Tarver et al, 2020)
FLT3 N841T (Tarver et al, 2020)
FLT3 N841Y (Tarver et al, 2020)
FLT3 L610_E611insLKWEFPRENL (Mori et al, 2017; Tarver et al, 2020)
FLT3 Y591_V592insVDFREYEYDH (Mori et al, 2017; Tarver et al, 2020)
FLT3 E598_Y599insFDFREYE (Mori et al, 2017; Tarver et al, 2020)
FLT3 E598_Y599insVDFREYE (Mori et al, 2017; Tarver et al, 2020)
lestaurtinib:
FLT3 Y591_V592insVDFREYEYDH (Knapper et al, 2006)
FLT3 D835A (Nguyen et al, 2017)
FLT3 D835G (Nguyen et al, 2017)
FLT3 D835N (Nguyen et al, 2017)
FLT3 D835Y (Knapper et al,2006; Nguyen et al, 2017)
FLT3 E598_Y599insFDFREYE (Kim et al, 2005)
FLT3 L610_E611insLKWEFPRENL (Kim et al, 2005)
FLT3 Y591_V592insVDFREYEYDH (Nguyen et al, 2017)
FLT3 F621L (Williams et al, 2013) FLT3 Y842C (Williams et al, 2013)
FLT3 F691L (partial: Williams et al, 2013)
semaxanib:
FLT3 L610_E611insCSSDNEYFYVDFREYEYDLKWEFPRENL (Yee et al, 2002; Spiekermann et al, 2003)
FLT3 K602_W603insYEYDLK (Spiekermann et al, 2003)
FLT3 L601_K602insREYEDL (Spiekermann et al, 2003)
FLT3 Y591_V592insVDFREYEYDH (Spiekermann et al, 2003)
FLT3 D835Y (Spiekermann et al, 2003)
KW-2449:
FLT3 Y591_V592insVDFREYEYDH (Nguyen et al, 2017)
FLT3 E598_Y599insFDFREYE (Shiotsu et al, 2009)
FLT3 D835G (Nguyen et al, 2017)
FLT3 D835N (Nguyen et al, 2017)
TTT-3002:
FLT3 Y591_V592insVDFREYEYDH (Nguyen et al, 2017)
FLT3 F691L (Ma et al, 2014a)
FLT3 V579A (Ma et al, 2014a)
FLT3 D835A (Nguyen et al, 2017)
FLT3 D835G (Nguyen et al, 2017)
FLT3 D835N (Nguyen et al, 2017)
FLT3 D835Y (Ma et al, 2014b; Nguyen et al, 2017)
linifanib:
FLT3 Y591_V592insVDFREYEYDH (Hernandez-Davies et al, 2011)
Where:
  type I FLT3-binding TKIs = any of ARO-002, PKC412, ASP2215, SP924, SU5416, KW-2449, ABT 869, R 406, TTT-3002
  ARO-002 = crenolanib [Guide to Pharmacology:7882]
  PKC412 = midostaurin [Guide to Pharmacology:5702]
  ASP2215 = gilteritinib [Guide to Pharmacology:8708]
  SP924 = lestaurtinib [Guide to Pharmacology:5672]
  SU5416 = semaxanib [Guide to Pharmacology:5056]
  KW-2449 = KW-2449 [Guide to Pharmacology:5691]
  ABT 869 = linifanib [Guide to Pharmacology:5657]
  R 406 = tamatinib [Guide to Pharmacology:5706]
  TTT-3002 = TTT-3002 [Guide to Pharmacology:11134]
  type I TKI sensitive FLT3 mutants = any of crenolanib-sensitive FLT3 mutants, gilteritinib-sensitive FLT3 mutants, lestaurtinib-sensitive FLT3 mutants, midostaurin-sensitive FLT3 mutants, semaxanib-sensitive FLT3 mutants, KW2449-sensitive FLT3 mutants, TTT-3002-sensitive FLT3 mutants
  crenolanib-sensitive FLT3 mutants = any of FLT3 E598_Y599insVDFREYE dimer, FLT3 L610_E611insLKWEFPRENL dimer, FLT3 D835A dimer, FLT3 D835E dimer, FLT3 D835F dimer, FLT3 D835G dimer, FLT3 D835H, FLT3 D835N, FLT3 D835V dimer, FLT3 D835Y dimer
  FLT3 E598_Y599insVDFREYE dimer = complex of 2 FLT3 V592_E598dup
  FLT3 L610_E611insLKWEFPRENL dimer = complex of 2 FLT3 L601_L610dup
  FLT3 D835A dimer = complex of 2 FLT3 D835A
  FLT3 D835E dimer = complex of 2 FLT3 D835E
  FLT3 D835F dimer = complex of 2 FLT3 D835F
  FLT3 D835G dimer = complex of 2 FLT3 D835G
  FLT3 D835V dimer = complex of 2 FLT3 D835V
  FLT3 D835Y dimer = complex of 2 FLT3 D835Y
  gilteritinib-sensitive FLT3 mutants = any of FLT3 N676K dimer, FLT3 D835F dimer, FLT3 D835V dimer, FLT3 D835Y dimer, FLT3 I836del dimer, FLT3 D839G dimer, FLT3 Y842C dimer, FLT3 N841I dimer, FLT3 N841T dimer, FLT3 N841Y dimer, FLT3 E598_Y599insFDFREYE dimer, FLT3 E598_Y599insVDFREYE dimer, FLT3 L610_E611insLKWEFPRENL dimer, FLT3 Y591_V592insVDFREYEYDH dimer
  FLT3 N676K dimer = complex of 2 FLT3 N676K
  FLT3 I836del dimer = complex of 2 FLT3 I836del
  FLT3 D839G dimer = complex of 2 FLT3 D839G
  FLT3 Y842C dimer = complex of 2 FLT3 Y842C
  FLT3 N841I dimer = complex of 2 FLT3 N841I
  FLT3 N841T dimer = complex of 2 FLT3 N841T
  FLT3 N841Y dimer = complex of 2 FLT3 N841Y
  FLT3 E598_Y599insFDFREYE dimer = complex of 2 FLT3 E598_Y599insFDFREYE
  FLT3 Y591_V592insVDFREYEYDH dimer = complex of 2 FLT3 Y591_V592insVDFREYEYDH
  lestaurtinib-sensitive FLT3 mutants = any of FLT3 E596_Y597insRTDFRE dimer, FLT3 Y591_V592insVDFREYEYDH dimer, FLT3 E598_Y599insFDFREYE dimer, FLT3 L610_E611insLKWEFPRENL dimer, FLT3 E611_F612insGDNEYFYVDFREYEYDLKWEFPRENLE dimer, FLT3 F621L dimer, FLT3 F691L dimer, FLT3 D835A dimer, FLT3 D835G dimer, FLT3 D835N dimer, FLT3 D835Y dimer, FLT3 Y842C dimer
  FLT3 E596_Y597insRTDFRE dimer = complex of 2 FLT3 E596_Y597insRTDFRE
  FLT3 E611_F612insGDNEYFYVDFREYEYDLKWEFPRENLE dimer = complex of 2 FLT3 E611_F612insGDNEYFYVDFREYEYDLKWEFPRENLE
  FLT3 F621L dimer = complex of 2 FLT3 F621L
  FLT3 F691L dimer = complex of 2 FLT3 F691L
  FLT3 D835N dimer = complex of 2 FLT3 D835N
  midostaurin-sensitive FLT3 mutants = any of FLT3 L610_E611insLKWEFPRENL dimer, FLT3 E596_Y597insRTDFRE dimer, FLT3 E611_F612insGDNEYFYVDFREYEYDLKWEFPRENLE dimer, FLT3 Y572C dimer, FLT3 V592G dimer, FLT3 F621L dimer, FLT3 F691L dimer, FLT3 R834Q dimer, FLT3 D835A dimer, FLT3 D835E dimer, FLT3 D835H dimer, FLT3 D835N dimer, FLT3 D835V dimer, FLT3 D835Y dimer, FLT3 D835del dimer, FLT3 I836del dimer, FLT3 Y842C dimer, FLT3 Y842H dimer, FLT3 A848P dimer
  FLT3 Y572C dimer = complex of 2 FLT3 Y572C
  FLT3 V592G dimer = complex of 2 FLT3 V592G
  FLT3 R834Q dimer = complex of 2 FLT3 R834Q
  FLT3 D835H dimer = complex of 2 FLT3 D835H
  FLT3 D835del dimer = complex of 2 FLT3 D835del
  FLT3 D835del: with Deletion of residues 835 to 835
  FLT3 Y842H dimer = complex of 2 FLT3 Y842H
  FLT3 A848P dimer = complex of 2 FLT3 A848P
  semaxanib-sensitive FLT3 mutants = any of FLT3 L610_E611insCSSDNEYFYVDFREYEYDLKWEFPRENL dimer, FLT3 K602_W603insYEYDLK dimer, FLT3 D835Y dimer
  FLT3 L610_E611insCSSDNEYFYVDFREYEYDLKWEFPRENL dimer = complex of 2 FLT3 L610_E611insCSSDNEYFYVDFREYEYDLKWEFPRENL
  FLT3 K602_W603insYEYDLK dimer = complex of 2 FLT3 Y597_K602dup
  FLT3 Y597_K602dup: with Insertion of residues 597 to 602 at 603 from UniProt:P36888 FLT3
  KW2449-sensitive FLT3 mutants = any of FLT3 E598_Y599insFDFREYE dimer, FLT3 E596_Y597insRTDFRE dimer, FLT3 Y591_V592insVDFREYEYDH dimer, FLT3 E611_F612insGDNEYFYVDFREYEYDLKWEFPRENLE dimer, FLT3 F621L dimer, FLT3 A627P dimer, FLT3 D835A dimer, FLT3 D835G dimer, FLT3 D835N dimer
  FLT3 A627P dimer = complex of 2 FLT3 A627P
  TTT-3002-sensitive FLT3 mutants = any of FLT3 D835A dimer, FLT3 D835G dimer, FLT3 D835N dimer, FLT3 D835Y dimer, FLT3 Y591_V592insVDFREYEYDH dimer, FLT3 F691L dimer
  type I TKI-sensitive FLT3 mutants:type I TKIs = complex of type I FLT3-binding TKIs, type I TKI sensitive FLT3 mutants
References, PMID: 26108694, 25060518, 30651634, 23969938, 16868253, 22858906, 23392356, 28516360, 19318574, 21471285, 18068628, 28576946, 12351406, 15498859, 29964125, 24227820, 29164965, 32040554, 24408321, 12796379, 19541823

Members (1): FLT3